MNXR143888: 6-hydroxy 3,7,4'-methylquercetagetin 6-methyltransferase

Reaction: casticin + S-adenosyl-L-homocysteine + H(+) = S-adenosyl-L-methionine + oxyayanin B
Mass and charge balanced.
Compounds:
- casticin (MNXM103563; chebi:69355), C19H18O8, charge 0, SMILES COC1=C(O)C=C(C2=C(OC)C(=O)C3=C(O)C(OC)=C(OC)C=C3O2)C=C1
- S-adenosyl-L-homocysteine (MNXM1102167; chebi:57856), C14H20N6O5S, charge 0, SMILES NC1=NC=NC2=C1N=CN2[C@@H]1O[C@H](CSCC[C@H]([NH3+])C(=O)[O-])[C@@H](O)[C@H]1O
- H(+) (MNXM1; mnx:PROTON), H, charge 1, SMILES [H+]
- S-adenosyl-L-methionine (MNXM1363767; chebi:59789), C15H23N6O5S, charge 1, SMILES C[S+](CC[C@H]([NH3+])C(=O)[O-])C[C@H]1O[C@@H](N2C=NC3=C2N=CN=C3N)[C@H](O)[C@@H]1O
- oxyayanin B (MNXM725101; chebi:7855), C18H16O8, charge 0, SMILES COC1=CC2=C(C(=O)C(OC)=C(C3=CC(O)=C(OC)C=C3)O2)C(O)=C1O
EC numbers: 2.1.1

The same reaction in each source database:
- MetaCyc RXN-13843 (6-hydroxy 3,7,4'-methylquercetagetin 6-methyltransferase): S-adenosyl-L-methionine + 3,7,4'-trimethylquercetagetin => 3,6,7,4'-tetramethylquercetagetin + S-adenosyl-L-homocysteine + H+
- ModelSEED rxn45340 (6-hydroxy 3,7,4'-methylquercetagetin 6-methyltransferase): S-Adenosyl-L-methionine + Oxyayanin B = S-Adenosyl-homocysteine + H+ + 3,6,7,4'-tetramethylquercetagetin
